Organism: Homo sapiens

Regulation collected from pathway and interaction resources:
ZEB1 (Zinc finger E-box-binding homeobox 1) inhibits (majority of sources) or activates [this gene product] [TransmiR; PMID 19935649, 24277930, 25394902]
CTNNB1 (Catenin beta-1) induces transcription of [this gene product] [TransmiR; PMID 24335145, 25813403]
HIF1A (Hypoxia-inducible factor 1-alpha) induces transcription of [this gene product] [TransmiR; PMID 26205124, 26309161]
SOX2 (Transcription factor SOX-2) induces transcription of [this gene product] [TransmiR; PMID 25156079, 27226706]
CDKN1A (Cyclin-dependent kinase inhibitor 1) regulates transcription of [this gene product] [TransmiR; PMID 24277930]
EGR1 (Early growth response protein 1) regulates transcription of [this gene product] [TransmiR; PMID 20811575]
ETS1 (Protein C-ets-1) represses transcription of [this gene product] [TransmiR; PMID 24080728]
FOXP3 (Forkhead box protein P3) induces transcription of [this gene product] [TransmiR; PMID 22705645]
HDAC2 (Histone deacetylase 2) represses transcription of [this gene product] [TransmiR; PMID 23625969]
HNF4A (Hepatocyte nuclear factor 4-alpha) induces transcription of [this gene product] [TransmiR; PMID 24335145]
HSF2 (Heat shock factor protein 2) induces transcription of [this gene product] [TransmiR; PMID 25394902]
KLF4 (Krueppel-like factor 4) induces transcription of [this gene product] [TransmiR; PMID 28412746]
LEF1 (Lymphoid enhancer-binding factor 1) induces transcription of [this gene product] [TransmiR; PMID 24335145]
MYCN (N-myc proto-oncogene protein) activates (majority of sources) or inhibits [this gene product] [ExTRI, NTNU.Curated, TransmiR; PMID 23625969]
RELA (Transcription factor p65) induces transcription of [this gene product] [TransmiR; PMID 28122586]
SREBF2 (Sterol regulatory element-binding protein 2) induces transcription of [this gene product] [TransmiR; PMID 23823476]
STAT3 (Signal transducer and activator of transcription 3) induces transcription of [this gene product] [TransmiR; PMID 25873390]
STAT5A (Signal transducer and activator of transcription 5A) induces transcription of [this gene product] [TransmiR; PMID 25873390]

Target: hsa-miR-183
Identifier: MIMAT0000261